Reaction: dimethylallyl-diphosphate:paspalinine dimethylallyltransferase
KEGG reaction R10365

## Equation
Paspalinine + Dimethylallyl diphosphate <=> Aflatrem + Diphosphate

## Compounds
- Diphosphate (C00013, H4P2O7)
- Dimethylallyl diphosphate (C00235, C5H12O7P2)
- Paspalinine (C20554, C27H31NO4)
- Aflatrem (C20555, C32H39NO4)

## Substrate-product pairs
- Paspalinine / Aflatrem (RC03141)

## Pathways
- Indole diterpene alkaloid biosynthesis (map00403)
- Biosynthesis of secondary metabolites (map01110)

## Enzymes
- (EC 2.5.1.-)

## Orthologs
- dimethylallyldiphosphate transferase (ATMD, K18391)
